AVT2 (SGD:S000000790)
GO-CAM causal activity model. Organism: Saccharomyces cerevisiae S288C.

Annotated activities:
- AVT2 has no recorded molecular function [GO_REF:0000015]
- AVT2 has no recorded biological process [GO_REF:0000015]
Other statements:
- AVT2 (located in endoplasmic reticulum) [PMID 11274162]